Organism: Homo sapiens
Source: PhosphoSitePlus disease-associated sites

Proteins with decreased modification (1):
- HSPB6 (heat shock protein family B (small) member 6): S16-p decreased (in patients carrying P20L substitution in Hsp20); PMID 18790732

Proteins with changes both ways (1):
- TNNI3 (troponin I3, cardiac type): S42-p increased (similar effect has been observed in ISHD (failing ischemic hearts)); S24-p decreased (similar effect has been observed in ISHD (failing ischemic hearts)); S5-p decreased (similar effect has been observed in ISHD (failing ischemic hearts)); S23-p decreased (similar effect has been observed in ISHD (failing ischemic hearts)); S6-p decreased (similar effect has been observed in ISHD (failing ischemic hearts)); Y26-p decreased (similar effect has been observed in ISHD (failing ischemic hearts)); T78-p increased (similar effect has been observed in ISHD (failing ischemic hearts)); S77-p increased (similar effect has been observed in ISHD (failing ischemic hearts)); S44-p increased (similar effect has been observed in ISHD (failing ischemic hearts)); T181-p increased (similar effect has been observed in ISHD (failing ischemic hearts)); S166-p increased (similar effect has been observed in ISHD (failing ischemic hearts)); T143-p increased (similar effect has been observed in ISHD (failing ischemic hearts)); S199-p increased (similar effect has been observed in ISHD (failing ischemic hearts)); PMID 22972900

Disease: DCM
